Kinetic measurements of one enzymatic reaction
Bos taurus: aldehyde reductase (EC 1.1.1.21).
  - forward direction; rate law Michaelis-Menten; pH 7.2, 27 °C; concentration(NADPH) 0.00016 M, concentration(6-Fluoro-D-glucose) 0 to 0.062 M, Km(6-Fluoro-D-glucose) 0.0031 ± 0.0004 M, kcat 0.2517 ± 0.01167 s^-1

Reaction: H+ + NADPH + 6-Fluoro-D-glucose <-> NADP+ + 6-Fluoro-D-sorbitol (SABIO-RK)
MetaNetX Reaction: MNXR129643